Possible Homo sapiens genes, matched automatically to the figure's text: MVK, MVP, KLHL27

Caption: Six genes, AACT, HMGS, HMGRt, MVK, PMK, and PMD (in red font and inside a dotted rectangle, ) encoding yeast MEV pathway were integrated into the chloroplast genome using a biolistic approach to generate an elevated IPP pool. Six genes (ADS, CYP71AV1, AACPR, DBR2, IDI, and FPP) of the artemisinin biosynthetic pathway were integrated into the nuclear genome of homoplastomic plants () using vector pNuc-cox-ART. Subcellular targeting of DBR2, AACPR, and CYP71AV1 were mediated by a chloroplast transit peptide (). Dihydroartemisinic acid (DHAA) converts itself to artemisinin via photochemical oxidation, a non-enzymatic reaction. AACT, acetoacetyl CoA thiolase; HMGS, HMGCoA synthase; HMGRt, C-terminal truncated HMGCoA reductase; MVK, mevalonate kinase; PMK, phosphomevalonate kinase; PMD, mevalonate pyrophosphate decarboxylase; DXP, 1-Deoxy-D-xylulose 5-phosphate; MEP, 2-C-methyl-D-erythritol 4-phosphate; IPP, isopentenyl diphosphate; IDI, IPP isomerase; DMAPP, dimethylallyl pyrophosphate; ADS, amorphadiene synthase; FPP, farnesyl diphosphate; CYP71AV1, amorpha-4,11-diene C-12 oxidase; AACPR, Artemisia annua cytochrome P450 reductase; DBR2, double bond reductase2.
Paper: Compartmentalized Metabolic Engineering for Artemisinin Biosynthesis and Effective Malaria Treatment by Oral Delivery of Plant Cells. Karan Malhotra, et al. Mol Plant. 2016 Nov 7;9(11):1464-1477. PMC5980236, Figure 1
Pathway figure: Compartmentalized Metabolic Engineering for Artemisinin Biosynthesis and Effective Malaria Treatment by Oral Delivery of Plant Cells
